Curated chemical-gene interactions, Comparative Toxicogenomics Database
Organism: Homo sapiens

The compound results in decreased activity of protein:
- ABCB4 (PMID 28437613)
- BCHE (PMID 236606)
- HRH1 (PMID 8111568)
- HSF1 (PMID 34170685)
- KCNH2 (PMID 19885040)

The compound affects the activity of protein:
- KCNH2 (PMID 16278312)

The compound results in decreased expression of mRNA:
- PTGS2 (PMID 32816093)

The compound results in increased expression of mRNA:
- TMPRSS2 (PMID 32808185)

Interactions in context:
- CYP2D6 mutant form results in increased susceptibility to the compound (PMID 17089107)
- the compound inhibits the reaction [Histamine results in increased expression of F3] (PMID 16009787)
- the compound binds to and results in decreased activity of HRH1 protein (PMID 11432448)
- the compound inhibits the reaction [KCNH2 protein results in increased transport of Thallium] (PMID 21158687)
- the compound inhibits the reaction [Histamine results in increased expression of MUC5AC mRNA] (PMID 17622767)
- the compound inhibits the reaction [Histamine results in increased expression of MUC5AC protein] (PMID 17622767)
- the compound inhibits the reaction [SLC22A2 protein results in increased uptake of 4-(4-dimethylaminostyryl)-1-methylpyridinium] (PMID 21599003)

Effects on cell and tissue processes:
- the compound results in increased apoptotic process, in Eosinophils (PMID 17390763)
- [sodium arsenite affects heterocycle metabolic process] which results in increased abundance of the compound, in Hep G2 Cells (PMID 38734222)
- the compound inhibits the reaction [Histamine results in increased inositol phosphate biosynthetic process], in HeLa Cells (PMID 23333628)
- [Famotidine co-treated with the compound] results in increased regulation of blood pressure, in Cardiovascular System (PMID 12632613)

Compound: Chlorpheniramine (MeSH D002744)
